Reaction: androstane-3,17-diol + NADP(+) = H(+) + 17beta-hydroxy-5alpha-androstan-3-one + NADPH
Mass and charge balanced.

The same reaction in each source database:
- SABIO-RK: H+ + NADPH + 5alpha-Androstane-17beta-ol-3-one = NADP+ + Androstanediol

Names: carbonyl reductase (NADPH); 3alpha-hydroxysteroid 3-dehydrogenase
EC numbers: 1.1.1.184 (carbonyl reductase (NADPH)); 1.1.1.357 (3alpha-hydroxysteroid 3-dehydrogenase)
Source identifiers: SABIO-RK 11548
MetaNetX MNXR192160
